Compound: Acetone oxime
KEGG compound C01995
Also called: Acetoxime

Properties:
Formula: C3H7NO
Exact mass: 73.0528
Mol weight: 73.09

Reactions:
Pyruvate oxime + Acetone <=> Pyruvate + Acetone oxime (R03796, EC 2.6.3.1)

Cross-references:
CAS: 127-06-0
PubChem: 5092
NIKKAJI: J2.515A
